Pathway: pyridoxal 5'-phosphate salvage
Organism: Burkholderia multivorans (strain ATCC 17616 / 249)

Class: Cofactor metabolism

Sub-pathway: pyridoxal 5'-phosphate from pyridoxamine 5'-phosphate
Step 1 of 1: Pyridoxine/pyridoxamine 5'-phosphate oxidase, gene pdxH (Bmul_0728), UniProt A9AGI1, EC 1.4.3.5
  pyridoxamine 5'-phosphate + O2 + H2O = pyridoxal 5'-phosphate + H2O2 + NH4(+) [RHEA:15817]
  pyridoxine 5'-phosphate + O2 = pyridoxal 5'-phosphate + H2O2 [RHEA:15149]
  Cofactors: FMN
  Function: Catalyzes the oxidation of either pyridoxine 5'-phosphate (PNP) or pyridoxamine 5'-phosphate (PMP) into pyridoxal 5'-phosphate (PLP).
  Evidence for the pathway: by sequence model

Sub-pathway: pyridoxal 5'-phosphate from pyridoxine 5'-phosphate
Step 1 of 1: Pyridoxine/pyridoxamine 5'-phosphate oxidase, gene pdxH (Bmul_0728), UniProt A9AGI1, EC 1.4.3.5
  pyridoxamine 5'-phosphate + O2 + H2O = pyridoxal 5'-phosphate + H2O2 + NH4(+) [RHEA:15817]
  pyridoxine 5'-phosphate + O2 = pyridoxal 5'-phosphate + H2O2 [RHEA:15149]
  Cofactors: FMN
  Function: Catalyzes the oxidation of either pyridoxine 5'-phosphate (PNP) or pyridoxamine 5'-phosphate (PMP) into pyridoxal 5'-phosphate (PLP).
  Evidence for the pathway: by sequence model
